Ca5a (MGI:MGI:101946)
GO-CAM causal activity model. Organism: Mus musculus.

Annotated activities:
- Ca5a has carbonate dehydratase activity [direct assay: PMID 10677517, PMID 14600151, PMID 7929150]
- Ca5a acts causally upstream of or within gluconeogenesis [author statement supported by traceable reference: PMID 7929150]
Other statements:
- Ca5a (located in mitochondrion (part of brain)) [high throughput direct assay: PMID 14651853]
- Ca5a (located in mitochondrion (part of heart)) [high throughput direct assay: PMID 14651853]
- Ca5a (located in mitochondrion (part of liver)) [high throughput direct assay: PMID 14651853]
- Ca5a (located in mitochondrion (part of metanephros)) [high throughput direct assay: PMID 14651853]
- Ca5a (located in mitochondrion) [direct assay: PMID 10677517]
- Ca5a (located in mitochondrion) [direct assay: PMID 7937950]
- Ca5a (located in mitochondrion) [high throughput direct assay: PMID 18614015]